# PMCH
Organism: Homo sapiens
Identifier: P20382
Protein name: Pro-MCH

Regulation collected from pathway and interaction resources:
FURIN (Furin) acts on PMCH [HPRD, HPRD-phos; PMID 10037747]
PCSK1 (Neuroendocrine convertase 1) acts on PMCH [HPRD, HPRD-phos; PMID 10037747]
PCSK2 (Neuroendocrine convertase 2) acts on PMCH [HPRD, HPRD-phos; PMID 10037747]
PCSK5 (Proprotein convertase subtilisin/kexin type 5) acts on PMCH [HPRD, HPRD-phos; PMID 10037747]
PCSK7 (Proprotein convertase subtilisin/kexin type 7) acts on PMCH [HPRD, HPRD-phos; PMID 10037747]
Signalling regulators without a cited paper, each inhibits PMCH: TPI1 [Wang]
FOXP3 (Forkhead box protein P3) regulates transcription of PMCH [HTRIdb; PMID 20554955]
Cleavage at Arg146 by FURIN [HPRD; PMID 10037747]; PCSK1 [HPRD; PMID 10037747]; PCSK2 [HPRD; PMID 10037747]; PCSK5 [HPRD; PMID 10037747]; PCSK7 [HPRD; PMID 10037747]
Binding partners, no direction known: CPE [HPRD, SPIKE; PMID 8770919, 16189514]; NPY [HPRD, SPIKE; PMID 12106685, 16189514]

Intercellular roles and location: extracellular, intracellular, ligand, secreted